# (Glc)5
KEGG glycan G08097

Properties
* Mass: 828.7
* Composition: (Glc)5

Cross-references
* CCSD
* GlyTouCan: G86794DX
* JCGGDB: JCGG-STR013716
